Compound: (2R)-2-Hydroxy-4-(methylsulfanyl)butanoate
KEGG compound C22315
Also called: (2R)-4-Methylthio-2-hydroxybutyrate; MTHB

## Properties
  Formula: C5H10O3S
  Exact mass: 150.0351
  Mol weight: 150.1961

## Reactions
  S-Adenosyl-L-methionine + (2R)-2-Hydroxy-4-(methylsulfanyl)butanoate <=> S-Adenosyl-L-homocysteine + (2R)-4-(Dimethylsulfaniumyl)-2-hydroxybutanoate (R12666, EC 2.1.1.373)
  (2R)-2-Hydroxy-4-(methylsulfanyl)butanoate + NAD+ <=> 4-Methylthio-2-oxobutanoic acid + NADH + H+ (R12964, EC 1.1.1.428)
  (2R)-2-Hydroxy-4-(methylsulfanyl)butanoate + NADP+ <=> 4-Methylthio-2-oxobutanoic acid + NADPH + H+ (R13446, EC 1.1.1.-)

## Pathways
  Sulfur metabolism (map00920)
  Metabolic pathways (map01100)
  Microbial metabolism in diverse environments (map01120)
